Caption: Proposed working model of PWR function in dehydration response. PWR together with HDA9 and ABI4 positively regulate ABA response either by acting at ABA receptors or by repressing negative regulators of the ABA pathway, which results in downstream expression of ABA-responsive genes. In the absence of dehydration stress, CYP707A1 is expressed and regulates ABA hydroxylation, but dehydration stress triggers PWR-HDA9-ABI4-mediated repression of CYP707A1 expression through the process of deacetylation and activates drought response.
Paper: PWR/HDA9/ABI4 Complex Epigenetically Regulates ABA Dependent Drought Stress Tolerance in Arabidopsis. Irfan Ullah Khan, et al. Front Plant Sci. 2020;11:623. PMC7266079, F7
Pathway figure: Proposed working model of PWR function in dehydration response
